Organism: Homo sapiens
Category: Metabolic

Compounds and other labels in the diagram:
L-Glutamic acid; Protoporphyrin IX

Pathway: pr1 (PW126832)